Relations of Homo sapiens CLPB in Comparative Toxicogenomics Database, through Pathway Commons

CLPB is affected by (-)-epigallocatechin 3-gallate [PMID 22079256]; 4,4'-sulfonyldiphenol [PMID 31945527, 34186270]; acrolein [PMID 32699268]; aflatoxin B1 [PMID 30157460]; alpha-pinene [PMID 32699268]; benzo[a]pyrene [PMID 26238291]; bisphenol A [PMID 31601247, 33376534, 34186270]; cobalt dichloride [PMID 19376846]; copper(II) sulfate [PMID 19549813]; cyclosporin A [PMID 25562108]; dicrotophos [PMID 28302478]; dioxygen [PMID 26516004]; doxorubicin [PMID 29803840]; entinostat [PMID 27188386]; hydrogen peroxide [PMID 18951874]; ivermectin [PMID 32959892]; menadione [PMID 20044591]; methylmercury chloride [PMID 28001369]; nickel atom [PMID 24768652, 25583101]; ozone [PMID 32699268]; potassium chromate [PMID 22079256]; sodium arsenite [PMID 34032870]; theophylline [PMID 18951874]; valproic acid [PMID 28001369]; volatile organic compound [PMID 32699268].